Breast carcinogenesis by bacterial infection
A Narrative Review on Unravelling Bacterial‐Mediated Carcinogenesis and Possible Alternative Treatment Strategies. Md Sohel, et al. Biomed Res Int. 2026;2026(NA). PMC13054683, F1

Schematic representation of breast carcinogenesis by bacterial infection. Bacteria secreted metabolites PGN phosphorylate TAK1 and IkB in the TLR2‐NF‐κB pathway, which induce secretion of IL‐6 and TGF‐b and activate NF‐κB, STAT3 and Smad3 in breast cancer. Bile acid secreted by bacteria‐reactivated estrogen and enter the breast cell, increasing cell proliferation, and some of them produce estrogen or estrogen‐like substances resulting in cancer initiation and progression
